Pathway: L-valine biosynthesis
Organism: Pyropia yezoensis (Susabi-nori) (Porphyra yezoensis)

Class: Amino-acid biosynthesis

Sub-pathway: L-valine from pyruvate
Step 1 of 4: Acetolactate synthase large subunit, gene ilvB, UniProt Q1XDF6, EC 2.2.1.6
  2 pyruvate + H(+) = (2S)-2-acetolactate + CO2 [RHEA:25249]
  Cofactors: Mg(2+), thiamine diphosphate
  Location: Plastid, chloroplast
Step 1 of 4: Acetolactate synthase small subunit, gene ilvH, UniProt Q1XDQ7, EC 2.2.1.6
  2 pyruvate + H(+) = (2S)-2-acetolactate + CO2 [RHEA:25249]
  Location: Plastid, chloroplast
